prescott_noisestim.ode (SBML model, repository matthiaskoenig/sbmlutils)

XPP model
This model was converted from XPP ode format to SBML using sbmlutils-0.1.5a6.
# Modified Morris-Lecar model from Prescott (2008, 2008) # modified from ml_salka.ode
#stim used in experiments, mean=0, std=0.1 table Iext stim.tab #Iext(t)=0
nd=normal(0,0.3) par dc_noise=2.2218 aux noise=dc_noise+nd
dV/dt = (i_dc(t)+amp*Iext(t)+dc_noise+nd-gna*minf(V)*(V-Vna)-gk*y*(V-VK)-gl*(V-Vl))/c # dy/dt = phi_y*(yinf(V)-y)/tauy(V) dy/dt = if(y<0)then(0.1)else(if(y>1)then(-0.1)else(phi_y*(yinf(V)-y)/tauy(V))) par c=2
i_dc(t)=idc # idc is -20.42 voor -80, -1.15 voor -70, 16.8 voor -60, 31.25 voor -50 par idc=32 init V=-50, y=0
par amp=150 aux stim=i_dc(t)+amp*Iext(t)
# FAST INWARD CURRENT (INa or activation variable) # This is assumed to activate instantaneously with changes in voltage # voltage-dependent activation curve is described by m minf(V)=.5*(1+tanh((V-beta_m)/gamma_m)) # maximal conductance and reversal potential par beta_m=-1.2,gamma_m=18 par gna=20,vna=50
# DELAYED RECTIFIER CURRENT (IKdr or recovery variable) # this current activates more slowly than INa # In this code, activation of IKdr is controlled by y yinf(V)=.5*(1+tanh((V-beta_y)/gamma_y)) tauy(V)=1/cosh((V-beta_y)/(2*gamma_y)) # in the 2D model, varying beta_w shifts the w activation curve (w=y here) and can convert the neuron between class 1, 2, and 3 par beta_y=0, gamma_y=10 # maximal conductance and reversal potential par gk=20, vk=-100, phi_y=0.15
# LEAK CURRENT (Il) # just a passive leak conductance par gl=2, vl=-70
# following parameters control duration of simulation and axes of default plot @ total=303000,xlo=0,xhi=6000,ylo=-100,yhi=50 @ meth=euler, dt=0.1, bounds=1000 @ MAXSTOR=3030010
done
This file has been produced by sbmlutils.
Copyright © 2017 Matthias Koenig
Redistribution and use of any part of this model, with or without modification, are permitted provided that the following conditions are met:
Redistributions of this SBML file must retain the above copyright notice, this list of conditions and the following disclaimer.
Redistributions in a different form must reproduce the above copyright notice, this list of conditions and the following disclaimer in the documentation and/or other materials provided with the distribution.


Rules and equations
- d(v)/dt = (i_dc(t, idc) + amp * iext(t) + dc_noise + nd - gna * minf(v, beta_m, gamma_m) * (v - vna) - gk * y * (v - vk) - gl * (v - vl)) / c
- d(y)/dt = 
- nd = normal(0, 0.3)
- noise = dc_noise + nd
- stim = i_dc(t, idc) + amp * iext(t)
- t = time

Functions
- max(x, y) = {x if x > y; otherwise y}
- min(x, y) = {x if x < y; otherwise y}
- heav(x) = {0 if x < 0; 0.5 if x = 0; 1 if x > 0; otherwise 0}
- mod(x, y) = {x - y * ceiling(x / y) if x < 0 xor y < 0; otherwise x - y * floor(x / y)}
- i_dc(t, idc) = idc
- minf(v, beta_m, gamma_m) = 0.5 * (1 + tanh((v - beta_m) / gamma_m))
- yinf(v, beta_y, gamma_y) = 0.5 * (1 + tanh((v - beta_y) / gamma_y))
- tauy(v, beta_y, gamma_y) = 1 / cosh((v - beta_y) / (2 * gamma_y))

Parameters
dc_noise (dc_noise = 2.2218) = 2.2218; c (c = 2) = 2; idc (idc = 32) = 32; v (v = -50) = -50; y (y = 0) = 0; amp (amp = 150) = 150; beta_m (beta_m = -1.2) = -1.2; gamma_m (gamma_m = 18) = 18; gna (gna = 20) = 20; vna (vna = 50) = 50; beta_y (beta_y = 0) = 0; gamma_y (gamma_y = 10) = 10
gk (gk = 20) = 20; vk (vk = -100) = -100; phi_y (phi_y = 0.15) = 0.15; gl (gl = 2) = 2; vl (vl = -70) = -70